A KEGG ortholog group

[Functional classification]
  KEGG Orthology (KO) > Not Included in Pathway or Brite > Poorly characterized > Function unknown

This ortholog is uncharacterized protein.
KEGG ortholog K09922

[Genes in model organisms]
  Pseudomonas aeruginosa PAO1: PA1577

[Cross-references]
  COG: COG3169
